Regulon: HIR2 regulon
Organism: Saccharomyces cerevisiae S288c
Source: YEASTRACT+
Targets: 240 genes: 0 with DNA binding evidence, 240 with expression evidence, 0 with both
Sign: positive means that the factor raises the gene's expression
Systematic name: YOR038C
Product: Hir2p

Beta-gal - wt vs TF mutant (indirect evidence; PMID 40816512). Strain BY4743. Condition: YPD medium. Genes negatively regulated (1):
CMK2

Microarray analysis - WT vs TF Deletion (indirect evidence; Reimand 2010, PMID 20385592). Strain BY4741; S288C; R1158. Condition: Standard YPD conditions Dataset ewxtracted from The Longhorn Array Database (LAD). Transcription factor gene deletion. Genes negatively regulated (88):
PHO3, PHO5, PMP1, RPS13, CCW22, YDR154C, HTB1, HTA1, RKM4, PHM6, MFA1, ZRT1, HUL5, AGA2, YGR064W, ECL1, YGR164W, QCR9, TRX2, YGR259C, TNA1, SPL2, YHR212C, YHR214W, HIS6,
TIR3, CBP1, ELO1, CYC1, SOD1, EMC3, YKL177W, TPO5, PIR1, CWP2, CWP1, RPL14A, DBP7, YEH1, CCW12, YLR112W, TAG1, YLR230W, RPS28B, RPS30A, ATP14, GRX8, COX8, CTR3, DIF1,
GMC2, YML084W, HUG1, SML1, MRPL39, MSS1, RCH1, SDD2, SPC24, YNL324W, YGP1, YNL146W, CYB5, HHT2, HHF2, AGA1, IZH4, SPO21, ATP19, YOL024W, CKB2, AMF1, YPL142C, LEE1, RPL43A,
YPR044C, YPR089W, LDS1, PRX1, HTA2, NTH2, HHF1, HHT1, GIP1, NET1, LOH1, ECM19, YER160C

Microarray analysis - WT vs TF Deletion (indirect evidence; Reimand 2010, PMID 20385592). Strain BY4741; S288C; R1158. Condition: Standard YPD conditions Dataset ewxtracted from The Longhorn Array Database (LAD). Transcription factor gene deletion. Genes positively regulated (151):
FES1, OPY1, LDH1, NGR1, YPT10, TSC10, APM3, PGS1, ARE1, YCR050C, CDC50, AAD3, AAD4, DTD1, YDL211C, GGC1, YDL163W, CCT4, YDL086W, SIT4, NAT1, YDL026W, DIA3, NOP1, SNQ2,
STN1, KIN1, CPR1, STB3, NVJ3, ADK1, HRQ1, CFT1, HIM1, PDR15, SIP1, PAU10, PRB1, RAD23, ACA1, ALD5, UBP5, YER152C, OXA1, TMT1, BMH1, YFL068W, OTU1, MDJ1, YFR006W,
ERJ5, YGL159W, ARO2, ROG1, MRF1, CWC23, ERG26, RTS3, APL6, YRF1-3, COS8, AIM17, ERP5, YCK1, CRP1, BAT1, YHR219W, RRD1, PRM5, PRI1, YIR016W, YIR043C, ERG20, TAH11, IME1,
ENT3, MNS1, BAT2, YKL225W, SAC1, FAT3, OAC1, PTR2, DPS1, PSR1, ARP6, ALT1, ICT1, CFT2, YLR177W, LCB5, GCD7, YLR345W, MAG2, MRPL4, COS3, ALO1, CMP2, YMR027W, ILV2,
HFD1, SIP5, GYL1, CLN1, ERG8, BCH1, ROY1, DSK2, TDA1, COS1, PDR17, APP1, YNL040W, BCL1, SIS1, VPS27, MNT4, MCH4, NDJ1, HRD1, CYC2, HIR2, WHI2, PIN2, IDH2,
NPT1, MKK1, CLP1, FAA1, PRO2, ATF1, YRF1-7, APM1, RKM1, PRM4, BRO1, SEN54, GCR1, RGL1, TIM50, PDR12, SWI1, CMR3, YPR146C, BSP1, CSA1, AIM2, PRM9, PIN4, HEK2,
TOK1
